Zdhhc7 (MGI:MGI:2142662)
GO-CAM causal activity model. Organism: Mus musculus.

Annotated activities:
- Zdhhc7 acts causally upstream of or within protein palmitoylation [PMID 15603741]
- Zdhhc7 has palmitoyltransferase activity [PMID 15603741]